Caption: Creatine biosynthetic pathway. HA, h′epatic artery; PV, portal vein; HV, hepatic vein; SAM, S-adenosylmethionine; SAH, S-adenosylhomocysteine; GAMT, guanidinoacetate N-methyltransferase; AGAT, L-arginine:glycine amidinotransferase; GAA, guanidinoacetate acid.
Paper: Creatine synthesis: hepatic metabolism of guanidinoacetate and creatine in the rat in vitro and in vivo. Robin P. da Silva, et al. Am J Physiol Endocrinol Metab. 2009 Feb;296(2):E256-E261. PMC2645018, F1
Pathway figure: Creatine biosynthetic pathway
